L-argininium(1+) (Homo sapiens): relations recorded in Recon X
Pathway Commons derived these pairs by rule from the database's reactions. Any PMIDs belong to those reactions, and may not test the pair.

L-argininium(1+) is produced from (N(omega)-L-arginino)succinate(1-) [PMID 2263616, 3463959, 9256435, 11747432, 12408190]; Apotransferrin [PMID 17466261]; L-citrulline [PMID 7515853, 11125020]; Prothrombin [PMID 17466261]; apo-[acyl-carrier protein] [PMID 17466261]; guanidinoacetic acid [PMID 8547310]; nitric oxide [PMID 7515853, 11125020]; ornithine [PMID 8547310].
L-argininium(1+) is used to produce (N(omega)-L-arginino)succinate(1-) [PMID 3463959, 11747432, 12408190]; Apotransferrin [PMID 911815, 10049700, 10574970, 11389679, 11557028, 11564694 and 4 more]; L-citrulline [PMID 7515853, 11125020]; N(5)-[(Z)-amino(hydroxyimino)methyl]ornithine [PMID 7545544, 7558036]; Prothrombin [PMID 911815, 10049700, 10574970, 11389679, 11557028, 11564694 and 4 more]; adenosine 5'-monophosphate [PMID 911815, 8602861, 8661012, 10049700, 10395894, 10574970 and 15 more]; agmatinium(2+) [PMID 14738999, 14752610]; apo-[acyl-carrier protein] [PMID 911815, 10049700, 10574970, 11389679, 11557028, 11564694 and 4 more]; guanidinoacetic acid [PMID 8547310, 9148748, 9218780, 11555793]; nitric oxide [PMID 7515853, 7526779, 8782602, 9173876, 11125020, 11463332 and 5 more]; ornithine [PMID 1008818, 8547310, 9144563]; thioredoxin dithiol [PMID 10591208, 12032145, 12080052, 15461802, 15489334, 16195549]; urea [PMID 1008818, 7649538, 8898077, 9144563, 9686347, 12859189 and 1 more].
L-argininium(1+) reacts with L-alanine [PMID 911815, 8602861, 8661012, 10049700, 10395894, 10574970 and 15 more]; L-asparagine [PMID 911815, 8602861, 8661012, 10049700, 10395894, 10574970 and 15 more]; L-aspartate(1-) [PMID 911815, 8602861, 8661012, 10049700, 10395894, 10574970 and 15 more]; L-cysteine [PMID 911815, 8602861, 8661012, 10049700, 10395894, 10574970 and 15 more]; L-glutamate(1-) [PMID 911815, 8602861, 8661012, 10049700, 10395894, 10574970 and 15 more]; L-glutamine [PMID 911815, 8602861, 8661012, 10049700, 10395894, 10574970 and 15 more]; L-histidine [PMID 911815, 8602861, 8661012, 10049700, 10395894, 10574970 and 15 more]; L-isoleucine [PMID 911815, 8602861, 8661012, 10049700, 10395894, 10574970 and 15 more]; L-leucine [PMID 911815, 8602861, 8661012, 10049700, 10395894, 10574970 and 15 more]; L-lysinium(1+) [PMID 911815, 8602861, 8661012, 10049700, 10395894, 10574970 and 15 more]; L-methionine [PMID 911815, 8602861, 8661012, 10049700, 10395894, 10574970 and 15 more]; L-phenylalanine [PMID 911815, 8602861, 8661012, 10049700, 10395894, 10574970 and 15 more]; L-proline [PMID 911815, 8602861, 8661012, 10049700, 10395894, 10574970 and 15 more]; L-serine [PMID 911815, 8602861, 8661012, 10049700, 10395894, 10574970 and 15 more]; L-threonine [PMID 911815, 8602861, 8661012, 10049700, 10395894, 10574970 and 15 more]; L-tryptophan [PMID 911815, 8602861, 8661012, 10049700, 10395894, 10574970 and 15 more]; L-tyrosine [PMID 911815, 8602861, 8661012, 10049700, 10395894, 10574970 and 15 more]; L-valine [PMID 911815, 8602861, 8661012, 10049700, 10395894, 10574970 and 15 more]; fumarate(2-) [PMID 3463959, 11747432, 12408190]; glycine [PMID 911815, 8547310, 8602861, 8661012, 10049700, 10395894 and 16 more].